Illustration of the role of FUNDC1-related MAMs under physiological conditions
Mitochondria-associated endoplasmic reticulum membranes in the heart. Wu Shengnan, et al. Arch Biochem Biophys. ;662:201-212. PMC6345610, F3

Illustration of the role of FUNDC1-related MAMs under physiological conditions. Persistent downregulation of FUNDC1 inhibits the integrity of MAMs. Reduced MAM formation results in lower mitochondrial and intracellular Ca2+ levels, which in turn leads to inhibition of the cAMP response element binding protein (CREB)/FIS1 pathway, elongation of mitochondria, impairment of mitochondrial function, and consequent cardiac dysfunction.

Possible Homo sapiens genes, matched automatically to the figure's text: FUNDC1, VDAC1, FIS1
Possible Mus musculus genes, matched automatically to the figure's text: Fundc1, Vdac1, Ir2, Fis1, Lx
